CDC20 (Homo sapiens): relations recorded in PhosphoSitePlus

CDC20 has its phosphorylation controlled by BUB1 [PMID 15525512, 18420821, 18669648, 18995837, 19413330, 19664994 and 23 more]; PLK1 [PMID 23643811].
CDC20 has its state changed by PLK1 [PMID 15469984, 15964272, 23643811].